acetosulfame
Mus musculus, Comparative Toxicogenomics Database, MeSH C006362

Interactions in context:
- GNAT3 protein affects the susceptibility to acetosulfame (PMID 16740645)
- TAS1R3 protein affects the susceptibility to acetosulfame (PMID 18804451)
- TRPV1 protein affects the reaction [TAS1R3 protein affects the susceptibility to acetosulfame] (PMID 18804451)
